Regulon: MetJ regulon
Species: Haemophilus somnus 2336
Database: RegPrecise 3
Biological process: Methionine metabolism; Methionine biosynthesis
Effector: S-adenosylmethionine
Regulator family: MetJ
Regulator locus tag: HSM_0768
Regulog: MetJ - Pasteurellales
Regulator type: Transcription factor
Regulation mode: repressor
Size: 7 genes in 5 operons
Method: comparative genomics reconstruction; positions are relative to the first gene's start codon

Regulated operons:
- metJ. Sites: AGCTATCT-(0)-AGAAGTCT at -83 (score 7); AGAAGTCT-(0)-AGATTGTT at -75 (score 5.8). Genes: metJ (HSM_0768): S-adenosylmethionine-responsive transcriptional repressor MetJ.
- metE. Site: AGACGTTT-(0)-AGACGTCT at -52 (score 8.3). Genes: metE (HSM_1293): 5-methyltetrahydropteroyltriglutamate-- homocysteine S-methyltransferase.
- metN-metI-metQ. Site: AGCAATCT-(0)-AGACGTCT at -61 (score 7.8). Genes: metN (HSM_0571): Methionine ABC transporter ATP-binding protein; metI (HSM_0570): Methionine ABC transporter permease protein; metQ (HSM_0569): Methionine ABC transporter substrate-binding protein.
- metK. Sites: AGCCGTCT-(0)-AGACGTTA at -66 (score 6.9); AGACGTTA-(0)-AAACATCT at -58 (score 6.5). Genes: metK (HSM_0387): S-adenosylmethionine synthetase (EC 2.5.1.6).
- metX. Sites: GGCTGTCT-(0)-AGATGTTT at -119 (score 6.4); AGATGTTT-(0)-GGATGGCT at -111 (score 6.2). Genes: metX (HSM_1561): Homoserine O-acetyltransferase (EC 2.3.1.31).
